TRNA modification in Sinorhizobium fredii (strain NBRC 101917 / NGR234)

Class: tRNA modification

Member: tRNA-cytidine(32) 2-sulfurtransferase, gene ttcA (NGR_c16340), UniProt C3MD80, EC 2.8.1.-
  cytidine(32) in tRNA + S-sulfanyl-L-cysteinyl-[cysteine desulfurase] + AH2 + ATP => 2-thiocytidine(32) in tRNA + L-cysteinyl-[cysteine desulfurase] + A + AMP + diphosphate + H(+) [RHEA:57048]
  Cofactors: Mg(2+), [4Fe-4S] cluster
  Location: Cytoplasm
  Evidence for the pathway: by sequence model
